Relations of Homo sapiens TICAM2 in Comparative Toxicogenomics Database, through Pathway Commons
Pathway Commons computed the links between genes from records about chemicals. Many just mean that two genes share a chemical or a treatment in the cited papers.

TICAM2 has its expression controlled by INS [PMID 28628672]; TGFB1 [PMID 30165855].
TICAM2 is affected by 1-fluoro-2,4-dinitrobenzene [PMID 23999411]; 17beta-estradiol [PMID 30165855]; 2,2',4,4'-Tetrabromodiphenyl ether [PMID 19095052]; 3-isobutyl-1-methyl-7H-xanthine [PMID 28628672]; 4-(ethoxymethylene)-2-phenyloxazol-5-one [PMID 23999411]; Arsenic [PMID 32525701]; Arsenic Trioxide [PMID 20471514]; Copper [PMID 24690739]; Resveratrol [PMID 23557933]; S-(1,2-dichlorovinyl)-L-cysteine [PMID 35811015]; Salinomycin [PMID 19682730]; Zinc deficiency [PMID 18593933]; aristolochic acid A [PMID 33212167]; benzo[a]pyrene [PMID 20106945, 21632981]; benzo[a]pyrene diol epoxide I [PMID 20382639]; bisphenol A [PMID 28628672, 37244401]; bisphenol F [PMID 28628672]; bortezomib [PMID 20471514]; cisplatin [PMID 27392435]; curcumin [PMID 23452621]; cyclosporin A [PMID 20106945]; dexamethasone [PMID 28628672]; dioxygen [PMID 23452621]; disulfiram [PMID 24690739]; herbicide [PMID 28711546].
TICAM2 is affected by indometacin [PMID 28628672]; quercetin [PMID 21632981]; thapsigargin [PMID 22378314]; tunicamycin [PMID 22378314]; urethane [PMID 28818685].